EC 1.14.14.163: (S)-1-hydroxy-N-methylcanadine 13-hydroxylase

Other names: CYP82X2
Class: Oxidoreductases (EC 1.-.-.-) > Acting on paired donors, with incorporation or reduction of molecular oxygen. The oxygen incorporated need not be derived from O2 (EC 1.14.-.-) > With reduced flavin or flavoprotein as one donor, and incorporation of one atom of oxygen (EC 1.14.14.-)
Reaction catalysed:
- (S)-1-hydroxy-N-methylcanadine + reduced [NADPH--hemoprotein reductase] + O2 = (13S,14R)-1,13-dihydroxy-N-methylcanadine + oxidized [NADPH--hemoprotein reductase] + H2O + H(+)
Rhea reactions: (S)-1-hydroxy-N-methylcanadine + reduced [NADPH--hemoprotein reductase] + O2 = (13S,14R)-1,13-dihydroxy-N-methylcanadine + oxidized [NADPH--hemoprotein reductase] + H2O + H(+) (RHEA:57380)
Comments:
- The enzyme, characterized from the plant Papaver somniferum (opium poppy), participates in the biosynthesis of the isoquinoline alkaloid noscapine.
Cofactors recorded on its proteins: heme (1)
Pathways recorded on its proteins:
- Alkaloid biosynthesis (1)

Swiss-Prot proteins (1 in 1 organisms):
- Papaver somniferum (Opium poppy): CYP82X2 (I3PLR0)
